Relations of Homo sapiens CYP21A2 in KEGG, through Pathway Commons
The pairs below are inferred automatically from reactions and complexes. Any citations are for those, not for the pair itself.

CYP21A2 catalyses a step that follows the step catalysed by CH25H; CHDH; FADS2; GUSB; RETSAT; SCD5.
CYP21A2 catalyses a step that precedes the step catalysed by CH25H; CHDH; FADS2; GUSB; RETSAT; SCD5.